IQGAP1 (IQ motif containing GTPase activating protein 1)
Signalling relations curated in SPIKE. Organism: Homo sapiens.

Downstream: IQGAP1 inhibits (-) CTNNB1. Extracted automatically from Kegg XML filespath:hsa04520
Interacts with: TSG101 (Y2H) [PMID 17853893]; STAU1 [PMID 15121898]; CDC42 (Y2H) [PMID 8670801, 17145710]; IKBKB (Y2H) [PMID 14743216, 17145710]; MAP3K3 (Y2H) [PMID 14743216, 17145710]; NFKBIB (Y2H) [PMID 14743216, 17145710]; NFKB2 (Y2H) [PMID 14743216, 17145710]; RIPK3 (Y2H) [PMID 14743216, 17145710]; YWHAZ [PMID 15161933]; GRB2 (Y2H) [PMID 12577067, 17145710]; RAC1 [PMID 8670801]; ACTG1 [PMID 9368021]; MPRIP [PMID 14743216]; ARF6 (Y2H) [PMID 17145710, 17353931]; ACTB [PMID 9368021]; TNFRSF10D (Y2H) [PMID 17145710, 17353931]; SHC1 [PMID 20075861]